Organism: Sus scrofa
Source: miRTarBase
Content: experimentally tested microRNA to target interactions; genes are those of the organism named

Repressed targets with strong evidence (1):
- CAV1 (caveolin 1): Flow cytometry, Luciferase reporter assay, QRTPCR, Western blot (site UUAGGUUUUUUUUUUUUUUUGCAUUUAAAACA); PMID 24830555

microRNA: ssc-miR-199a-5p
